MIBiG BGC0001144: neosartoricin B

Organism: Trichophyton tonsurans CBS 112818 (NCBI taxon 647933)
Biosynthetic class: PKS
Locus: GG698521.1, positions 57770-72970
Annotation: completeness unknown, quality questionable.

Compounds
- neosartoricin B: C24H26O8, 442.4640 Da; SMILES C/C(C)=C\CC1=C2C=C(O)C=C(O)C2=C(O)C3=C1C[C@](CC(/C=C(C)\O)=O)(O)[C@H](O)C3=O; database ids pubchem:132542799

Genes, in cluster order
- TESG_06702 (EGD99348.1): polyketide synthase. predicted role: biosynthetic; domain order SAT - PKS_KS(Iterative-KS) - PKS_AT - PT - PP-binding
- TESG_06703 (EGD99349.1): dimethylallyl tryptophan synthase. predicted role: biosynthetic; domains dmat
- TESG_06704 (EGD99350.1): FAD-dependent monooxygenase. predicted role: other
- TESG_06705 (EGD99351.1): metallo-beta-lactamase. predicted role: biosynthetic, additional
- TESG_06706 (EGD99352.1): hypothetical protein

References: PMID 23758576, PMID 23368997